The potential consequences of the presence of KSHV-induced ANG for the infected endothelial cell population
Kaposi's Sarcoma-Associated Herpesvirus Upregulates Angiogenin during Infection of Human Dermal Microvascular Endothelial Cells, Which Induces 45S rRNA Synthesis, Antiapoptosis, Cell Proliferation, Migration, and Angiogenesis . Sathish Sadagopan, et al. J Virol. 2009 Apr;83(7):3342-3364. PMC2655544, FIG. 11

Schematic representation of the potential consequences of the presence of KSHV-induced ANG for the infected endothelial cell population. KSHV infection induces signal pathway activation leading to viral entry, nuclear delivery of the genome, and viral gene expression necessary for the activation of several growth factors, cytokines, and angiogenic factors (). ANG is one of the angiogenic factors, and the results presented here demonstrate that it could act either in an autocrine fashion on the same infected cell or in a paracrine fashion on neighboring infected or uninfected cells to elicit multiple responses, including 45S rRNA synthesis, antiapoptosis, cell proliferation, VEGF-C expression, and tube formation mediated both by ANG and VEGF. In addition, ANG also interacts with infected cell surface actin to activate uPA, which is responsible for the plasmin generation required for the dissolution of basement membrane, cell migration, and tube formation. Collectively, the data strongly indicate a critical role for ANG in KSHV infection of endothelial cells and that this effect could be influencing the angioproliferative nature of KS lesions.

Candidate Homo sapiens genes, from OCR of the figure and alias matching: ACTG2, PLG, ACTC1, ACTG1, VEGFC, VEGFD, ACTA2, ACTB, VEGFB, VEGFA, ACTA1, TUBE1, PGF
